Pathway figure: Distinct Signaling Pathways Distinguish in vivo From in vitro Growth in Murine Ovarian Follicle Activation and Maturation
Paper: Distinct Signaling Pathways Distinguish in vivo From in vitro Growth in Murine Ovarian Follicle Activation and Maturation. Mahboobeh Amoushahi, et al. Front Cell Dev Biol. 2021;9:708076. PMC8346253, F1
Possible Homo sapiens genes, matched automatically to the figure's text: MICE, PTEN, PDK1, MTOR

Caption: Schematic images representing mammalian ovaries and the experimental design. (A) Different developmental stages of follicles are shown from primordial follicles to ovulation and formation of the corpus luteum. The PTEN–AKT–FOXO3 signaling pathway is represented in higher magnification of one primordial follicle, showing its role in the primordial–primary follicle transition. Dimerization and autophosphorylation of RPTK molecules result in the generation of PIP3 from PIP2. PTEN is a negative regulator of PI3K, which converts PIP3 to PIP2. Akt is activated by binding to PIP3 and phosphorylated by PDK1. Activated AKT leads to phosphorylation of Foxo3a and its localization in the cytoplasm, preventing relocation of unphosphorylated Foxo3a to the nucleus to induce apoptosis. Activated AKT can also activate mTOR and induce cell survival and growth. (B) The experimental design of the study is shown for both the in vivo and in vitro groups. Created with BioRender.com.
